Curated chemical-gene interactions, Comparative Toxicogenomics Database
Organism: Anolis carolinensis

The compound binds to protein:
- ESR1 (PMID 11162928)

Compound: Quercetin (MeSH D011794)
